Regulon: FMN regulon
Species: Chloroherpeton thalassium ATCC 35110
Database: RegPrecise 3
Biological process: Riboflavin biosynthesis
Effector: Flavin mononucleotide
Regulator family: RF00050
Regulog: FMN - Chlorobiales
Regulator type: RNA regulatory element
Size: 1 genes in 1 operons
Method: comparative genomics reconstruction; positions are relative to the first gene's start codon

Regulated operons:
Operon ribB
  Element: AACTTGTTCTCAGGG... at -249 (score 110)
  ribB (Ctha_0748): 3,4-dihydroxy-2-butanone 4-phosphate synthase (EC 4.1.99.12)
